L-isoleucine biosynthesis in Brucella abortus (strain S19)

Class: Amino-acid biosynthesis

Sub-pathway: L-isoleucine from 2-oxobutanoate
Step 2 of 4: Ketol-acid reductoisomerase (NADP(+)), gene ilvC (BAbS19_I13070), UniProt B2S6K5, EC 1.1.1.86
  (2R)-2,3-dihydroxy-3-methylbutanoate + NADP(+) = (2S)-2-acetolactate + NADPH + H(+) [RHEA:22068]
  (2R,3R)-2,3-dihydroxy-3-methylpentanoate + NADP(+) = (S)-2-ethyl-2-hydroxy-3-oxobutanoate + NADPH + H(+) [RHEA:13493]
  Cofactors: Mg(2+)
  Function: Involved in the biosynthesis of branched-chain amino acids (BCAA). Catalyzes an alkyl-migration followed by a ketol-acid reduction of (S)-2-acetolactate (S2AL) to yield (R)-2,3-dihydroxy-isovalerate. In the isomerase reaction, S2AL is rearranged via a Mg-dependent methyl migration to produce 3-hydroxy-3-methyl-2-ketobutyrate (HMKB). In the reductase reaction, this 2-ketoacid undergoes a metal-dependent reduction by NADPH to yield (R)-2,3-dihydroxy-isovalerate.
  Evidence for the pathway: by sequence model
Step 3 of 4: Dihydroxy-acid dehydratase, gene ilvD (BAbS19_I00910), UniProt B2S7Z5, EC 4.2.1.9
  (2R)-2,3-dihydroxy-3-methylbutanoate => 3-methyl-2-oxobutanoate + H2O [RHEA:24809]
  (2R,3R)-2,3-dihydroxy-3-methylpentanoate => (S)-3-methyl-2-oxopentanoate + H2O [RHEA:27694]
  Cofactors: [2Fe-2S] cluster, Mg(2+)
  Evidence for the pathway: by sequence model
